Reaction: Protein <=> L-Valyl-tRNA(Val)
KEGG reaction R00168

Equation:
Protein <=> L-Valyl-tRNA(Val)

Compounds:
  Protein (C00017, C2H4NO2R(C2H2NOR)n)
  L-Valyl-tRNA(Val) (C02554, C20H30N6O11PR(C5H8O6PR)n)

Comment:
  incomplete reaction
